Reaction: PMF (MNXM01) [side 1] + alpha-L-mannose (MNXM41427) [side 1] = PMF (MNXM01) [side 2] + alpha-L-mannose (MNXM41427) [side 2]
Mass and charge balanced. Transport between compartments.
Compounds:
- PMF (MNXM01; mnx:PMF), H, charge 1, SMILES [H+]
- alpha-L-mannose (MNXM41427; chebi:37680), C6H12O6, charge 0, SMILES OC[C@@H]1O[C@@H](O)[C@H](O)[C@H](O)[C@H]1O

The same reaction in each source database:
- ModelSEED: H+ [outside] + alpha-L-mannose [outside] = H+ [inside] + alpha-L-mannose [inside]

Names: TRANS-RXNAVI-26524.ce.brachyexp.CPD-11613_CPD-11613

Source identifiers: ModelSEED rxn29574
MetaNetX MNXR178861
